Pharmaceutical Vehicles
Homo sapiens, Comparative Toxicogenomics Database, MeSH D014677

Interactions in context:
- Lidocaine inhibits the reaction [[Propofol co-treated with Pharmaceutical Vehicles] results in increased expression of KNG1 protein modified form] (PMID 10655909)
- nafamostat inhibits the reaction [[Propofol co-treated with Pharmaceutical Vehicles] results in increased expression of KNG1 protein modified form] (PMID 10655909)
- [Propofol co-treated with Pharmaceutical Vehicles] results in increased expression of KNG1 protein modified form (PMID 10655909)

Effects on cell and tissue processes:
- [Nifedipine co-treated with [Pharmaceutical Vehicles co-treated with Polyethylene Glycols co-treated with Ethanol]] results in decreased regulation of blood pressure, in Blood Vessels (PMID 3358882)
- [Pharmaceutical Vehicles co-treated with Polyethylene Glycols co-treated with Ethanol] results in decreased regulation of blood pressure, in Blood Vessels (PMID 3358882)
- [Nifedipine co-treated with [Pharmaceutical Vehicles co-treated with Polyethylene Glycols co-treated with Ethanol]] results in increased vasodilation, in Blood Vessels (PMID 3358882)
- [Pharmaceutical Vehicles co-treated with Polyethylene Glycols co-treated with Ethanol] results in increased vasodilation, in Blood Vessels (PMID 3358882)
